2-dehydro-3-deoxyglucono/galactono-kinase
EC 2.7.1.178
Class: Transferases > Transferring phosphorus-containing groups > Phosphotransferases with an alcohol group as acceptor
Systematic name: ATP:2-dehydro-3-deoxy-D-gluconate/2-dehydro-3-deoxy-D-galactonate 6-phosphotransferase
Also called: KDG kinase (ambiguous); KDGK (ambiguous); 2-keto-3-deoxy-D-gluconate kinase (ambiguous)

[Reaction]
  (1) ATP + 2-dehydro-3-deoxy-D-gluconate = ADP + 2-dehydro-3-deoxy-6-phospho-D-gluconate
  (2) ATP + 2-dehydro-3-deoxy-D-galactonate = ADP + 2-dehydro-3-deoxy-6-phospho-D-galactonate

[Reactions in KEGG]
  ATP + 2-Dehydro-3-deoxy-D-gluconate <=> ADP + 2-Dehydro-3-deoxy-6-phospho-D-gluconate (R01541)
  ATP + 2-Dehydro-3-deoxy-D-galactonate <=> ADP + 2-Dehydro-3-deoxy-6-phospho-D-galactonate (R03387)

[Substrates]
  ATP; 2-dehydro-3-deoxy-D-gluconate; 2-dehydro-3-deoxy-D-galactonate

[Products]
  ADP; 2-dehydro-3-deoxy-6-phospho-D-gluconate; 2-dehydro-3-deoxy-6-phospho-D-galactonate

[Pathways]
  Pentose phosphate pathway (map00030)
  Galactose metabolism (map00052)
  Metabolic pathways (map01100)

[Comment]
  The enzyme from the archaeon Sulfolobus solfataricus is involved in glucose and galactose catabolism via the branched variant of the Entner-Doudoroff pathway. It phosphorylates 2-dehydro-3-deoxy-D-gluconate and 2-dehydro-3-deoxy-D-galactonate with similar catalytic efficiency. cf. EC 2.7.1.45, 2-dehydro-3-deoxygluconokinase and EC 2.7.1.58, 2-dehydro-3-deoxygalactonokinase.

[Orthologs]
  2-dehydro-3-deoxyglucono/galactono-kinase (sskdgK, K18126)
  2-dehydro-3-deoxyglucono/galactono-kinase (kdgK1_2, K28886)

[History]
  EC 2.7.1.178 created 2013

[References]
  Lamble HJ et al. Promiscuity in the part-phosphorylative Entner-Doudoroff pathway of the archaeon Sulfolobus solfataricus. FEBS Lett 579:6865-9 (2005) PMID:16330030
  Potter JA et al. The structure of Sulfolobus solfataricus 2-keto-3-deoxygluconate kinase. Acta Crystallogr D Biol Crystallogr 64:1283-7 (2008) PMID:19018105
  Kim S and Lee SB. Characterization of Sulfolobus solfataricus 2-keto-3-deoxy-D-gluconate kinase in  the modified Entner-Doudoroff pathway. Biosci Biotechnol Biochem 70:1308-16 (2006) PMID:16794308
